phosphatidylethanolamine
Rattus norvegicus, Comparative Toxicogenomics Database, MeSH C483858

Effects on cell and tissue processes:
- [Cantharidin affects glycerophospholipid metabolic process] which affects the abundance of phosphatidylethanolamine, in Liver (PMID 39551422)
- [[Dietary Sucrose co-treated with lard] affects glycerophospholipid metabolic process] which results in increased abundance of phosphatidylethanolamine, in Serum (PMID 32581811)
- [Fatty Acids, Omega-3 co-treated with Folic Acid] inhibits the reaction [[Vitamin B 12 deficiency affects glycerophospholipid metabolic process] which results in increased abundance of phosphatidylethanolamine], in Placenta, Membranes (PMID 25003120)
- [Vitamin B 12 deficiency affects glycerophospholipid metabolic process] which results in increased abundance of phosphatidylethanolamine, in Placenta, Membranes (PMID 25003120)
- [bis(2-ethylhexyl) 2,3,4,5-tetrabromophthalate affects lipid metabolic process] which affects the abundance of phosphatidylethanolamine, in Serum (PMID 38969211)
- [bisphenol A affects lipid metabolic process] which results in increased abundance of phosphatidylethanolamine, in Liver (PMID 36597173)
- cyanidin-3-O-beta-glucopyranoside inhibits the reaction [[bisphenol A affects lipid metabolic process] which results in increased abundance of phosphatidylethanolamine], in Liver (PMID 36597173)
- [Aflatoxin B1 results in increased regulation of lipid metabolic process] which results in increased abundance of phosphatidylethanolamine, in Intestines, Feces (PMID 34358323)
